HTR3A-HTR3B complex
Homo sapiens, CORUM

Functions: serotonin receptor signaling pathway; protein localization to presynaptic membrane; ligand-gated ion channel signaling pathway
Cell line: HEK293 cells
Purification: pull down; fluorescence microscopy
Reference: PMID 17392525

Subunits (2):
- HTR3A (5-hydroxytryptamine receptor 3A): 5-hydroxytryptamine receptor 3A; 2 copies
- HTR3B (5-hydroxytryptamine receptor 3B): 5-hydroxytryptamine receptor 3B; 3 copies
